L-threonine biosynthesis in Shigella sonnei (strain Ss046)

Class: Amino-acid biosynthesis

Sub-pathway: L-threonine from L-aspartate
Step 4 of 5: Homoserine kinase, gene thrB (SSON_0003), UniProt Q3Z611, EC 2.7.1.39
  L-homoserine + ATP = O-phospho-L-homoserine + ADP + H(+) [RHEA:13985]
  Location: Cytoplasm
  Evidence for the pathway: by sequence model
